EC 3.3.2.9: microsomal epoxide hydrolase (BRENDA) (part 5 of 6)
Reaction: 1-(4-methoxyphenyl)-N-methyl-N-[(3-methyloxetan-3-yl)methyl]methanamine + H2O = 2-({[(4-methoxyphenyl)methyl](methyl)amino}methyl)-2-methylpropane-1,3-diol

Nguyen, H.L.; Yang, X.; Omiecinski, C.J. Expression of a novel mRNA transcript for human microsomal epoxide hydrolase (EPHX1) is regulated by short open reading frames within its 5-untranslated region (2013), RNA, 19, 752-766.
Organisms: Homo sapiens
Natural substrates and products: cis-stilbene oxide + H2O -> (+)-(1R,2R)-1,2-diphenylethane-1,2-diol
Localisation: microsome
Source tissue: A-549 cell; adipose tissue; brain; Hep-G2 cell; kidney; liver; ovary (highest expression); testis; uterine cervix
Subunits: x * 53000, calculated from amino acid sequence
Molecular weight: 53000 Da (x * 53000, calculated from amino acid sequence)
Names used: E1-b' (transcript); EPHX1; mEH

Duan, H.; Takagi, A.; Kayano, H.; Koyama, I.; Morisseau, C.; Hammock, B.D.; Akatsuka, T. Monoclonal antibodies reveal multiple forms of expression of human microsomal epoxide hydrolase (2012), Toxicol. Appl. Pharmacol., 260, 27-34.
Organisms: Homo sapiens
Natural substrates and products: cis-stilbene oxide + H2O -> (+)-(1R,2R)-1,2-diphenylethane-1,2-diol
Localisation: microsome
Source tissue: hepatocyte; HuH-1 cell; Huh-7 cell; LN-71 cell; LN-Z308 cell; peripheral blood mononuclear cell; THLE-5b cell; U-87MG cell
Names used: EPHX1; mEH

Li, X.Q.; Hayes, M.A.; Groenberg, G.; Berggren, K.; Castagnoli, N.Jr.; Weidolf, L. Discovery of a novel microsomal epoxide hydrolase-catalyzed hydration of a spiro oxetane (2016), Drug Metab. Dispos., 44, 1341-1348.
Organisms: Homo sapiens
Natural substrates and products: cis-stilbene oxide + H2O -> (+)-(1R,2R)-1,2-diphenylethane-1,2-diol
Substrates and products: (3-(4-(2-oxa-6-azaspiro[3.3]heptan-6-ylmethyl)phenoxy)azetidin-1-yl)(5-(4-ethoxyphenyl)-1,3,4-oxadiazol-2-yl)methanone + H2O -> (3-[4-[([[3-(hydroxymethyl)oxetan-3-yl]methyl]amino)methyl]phenoxy]azetidin-1-yl)[5-(4-methoxyphenyl)-1,3,4-oxadiazol-2-yl]methanone; (3-(4-(2-oxa-6-azaspiro[3.3]heptan-6-ylmethyl)phenoxy)azetidin-1-yl)(5-(4-ethoxyphenyl)-1,3,4-oxadiazol-2-yl)methanone + H2O -> ?; (3-(4-(2-oxa-6-azaspiro[3.3]heptan-6-ylmethyl)phenoxy)azetidin-1-yl)(5-(4-ethoxyphenyl)-1,3,4-oxadiazol-2-yl)methanone + H2O -> [3-(4-[[3,3-bis(hydroxymethyl)azetidin-1-yl]methyl]phenoxy)azetidin-1-yl][5-(4-methoxyphenyl)-1,3,4-oxadiazol-2-yl]methanone
Inhibitors (-): not inhibited by trans-4-[4-(1-adamantylcarbamoylamino)cyclohexyloxy] benzoic acid; progabide (less than 20% residual activity at 0.02 mM)
KM: 0.542 mM for (3-(4-(2-oxa-6-azaspiro[3.3]heptan-6-ylmethyl)phenoxy)azetidin-1-yl)(5-(4-ethoxyphenyl)-1,3,4-oxadiazol-2-yl)methanone (at pH 7.4 and 37°C)
Localisation: microsome
Source tissue: liver
Names used: mEH

Li, N.; Zhang, Y.; Feng, H. Biochemical characterization and transcriptional analysis of the epoxide hydrolase from white-rot fungus Phanerochaete chrysosporium (2009), Acta Biochim. Biophys. Sin. (Shanghai), 41, 638-647 .
Organisms: Phanerodontia chrysosporium
Protein: EHA (B0FSQ0)
Substrates and products: (R)-1,2-epoxybutane + H2O -> (2R)-butane-1,2-diol (very limited preference for hydrolysis of the (R)-enantiomer); (R)-epichlorhydrin + H2O -> (R)-3-chloro-1,2-propanediol (very limited preference for hydrolysis of the (S)-enantiomer); (R)-glycidyl tosylate + H2O -> (2R)-4-(4-methylbenzene-1-sulfonyl)butane-1,2,4-triol (very limited preference for hydrolysis of the (R)-enantiomer); (R)-styrene oxide + H2O -> (R)-styrene glycol (preferential hydrolysis of the (R)-enantiomer); (S)-1,2-epoxybutane + H2O -> (2S)-butane-1,2-diol (very limited preference for hydrolysis of the (R)-enantiomer); (S)-epichlorhydrin + H2O -> (S)-3-chloro-1,2-propanediol (very limited preference for hydrolysis of the (S)-enantiomer); (S)-glycidyl tosylate + H2O -> (2S)-4-(4-methylbenzene-1-sulfonyl)butane-1,2,4-triol (very limited preference for hydrolysis of the (R)-enantiomer); the enzyme exhibits broad hydrolytic activity toward several racemic epoxides including styrene oxide, epichlorohydrin, and 1,2-epoxybutane
Metals and ions: Al3+ (5 mM, 108% of initial activity)
Inhibitors (-): Cd2+ (5 mM, 14% residual activity); H2O2 (5 mM, 79% residual activity); Hg2+ (5 mM, 36% residual activity); not inhibitory: EDTA; Zn2+ (5 mM, 41% residual activity)
Expression: transcripts of Eha can be detected under the ligninolytic and nonligninolytic conditions as well as induced by anthracene
Subunits: monomer (1 * 37700, calculated, 1 * 42000, SDS-PAGE of recombinant His-tagged protein)
Molecular weight: 42000 Da (PAGE)
pH optimum: 9 (substrate racemic styrene oxide)
pH range: 8-10
Temperature optimum: 40 °C (substrate racemic styrene oxide)
Organic solvents: Acetone (10% (v/v), 100% of initial activity); dimethyl sulfoxide (10% (v/v), 88% of initial activity); Ethanol (10% (v/v), 92% of initial activity); formamide (10% (v/v), 82% of initial activity); Glycerol (10% (v/v), 115% of initial activity)
Cloning: expression in Escherichia coli
Names used: Eha

Marowsky, A.; Haenel, K.; Bockamp, E.; Heck, R.; Rutishauser, S.; Mule, N.; Kindler, D.; Rudin, M.; Arand, M. Genetic enhancement of microsomal epoxide hydrolase improves metabolic detoxification but impairs cerebral blood flow regulation (2016), Arch. Toxicol., 90, 3017-3027 .
Organisms: Mus musculus
Protein: Ephx1 (Q9D379)
Natural substrates and products: (R)-styrene oxide + H2O -> (1R)-1-phenylethane-1,2-diol
Function: evolution (enzymatic activity of mEH can be greatly increased by a point mutation E404D in the catalytic triad. But this variant is not found in any vertebrate species, despite the obvious advantage of accelerated detoxification. This evolutionary avoidance might be due to the fact that the mEH plays a dualistic role in detoxification and control of endogenous vascular signaling molecules. The critical role for mEH E404D in vasodynamics suggests that deregulation of endogenous signaling pathways is the undesirable gain of function associated with the E404D variant); physiological function (Microsomal epoxide hydrolase is a xenobiotic-metabolizing enzyme, which hydrolyzes potentially genotoxic epoxides to less reactive dihydrodiols. Key features of mEH comprise a broad substrate spectrum and almost ubiquitous expression in all body tissues, with particularly high expression in liver and kidney,consistent with a central role in detoxification. Enzyme mEH is also capable of metabolizing endogenous compounds including epoxy steroids and arachidonic acid-derived lipid signaling molecules, so-called epoxyeicosatrienoic acids (EETs). Genetic enhancement of microsomal epoxide hydrolase through mutation E404D improves metabolic detoxification but impairs cerebral blood flow regulation. mEH E404D animals also show faster metabolization of a specific class of endogenous eicosanoids, arachidonic acid-derived epoxyeicosatrienoic acids (EETs) to dihydroxyeicosatrienoic acids (DHETs). Significantly higher DHETs/EETs ratios are found in mEH E404D liver, urine, plasma, brain and cerebral endothelial cells compared to WT controls, suggesting a broad impact of the mEH mutant on endogenous EETs metabolism)
Localisation: microsome
Source tissue: liver
Variants: E404D (catalytic triad mutation, enzymatic activity of mEH can be greatly increased by a point mutation, leading to an E404D amino acid exchange in its catalytic triad, the mutation improves metabolic detoxification but impairs cerebral blood flow regulation. In liver microsomes from mutant mice, turnover of the xenobiotic compound phenanthrene-9,10-oxide is four times faster compared to wild-type liver microsomes. Hemodynamics are assessed in mEH E404D mutant and WT cerebral cortex and hippocampus using cerebral blood volume (CBV)-based functional magnetic resonance imaging (fMRI). Basal CBV0 levels are similar between mEH E404D and control mice in both brain areas. But vascular reactivity and vasodilation in response to the vasodilatory drug acetazolamide are reduced in mEH E404D forebrain compared to WT controls by factor 3 and 2.6, respectively. Role of mEH E404D in acetazolamide-induced vasodilation in cerebral cortex and hippocampus)
Names used: mEH; Microsomal epoxide hydrolase

Toselli, F.; Fredenwall, M.; Svensson, P.; Li, X.Q.; Johansson, A.; Weidolf, L.; Hayes, M.A. Oxetane substrates of human microsomal epoxide hydrolase (2017), Drug Metab. Dispos., 45, 966-973 .
Organisms: Homo sapiens
Protein: EPHX1 (P07099)
Natural substrates and products: oxetanes are a nonepoxide class of substrates for human mEH, which is known to catalyze the hydrolytic ring opening of electrophilic and potentially toxic epoxide-containing drugs, drug metabolites, and exogenous organochemicals
Substrates and products: (R)-styrene oxide + H2O -> (1R)-1-phenylethane-1,2-diol; 1-(4-methoxyphenyl)-N-methyl-N-[(3-methyloxetan-3-yl)methyl]methanamine + H2O => 2-([[(4-methoxyphenyl)methyl](methyl)amino]methyl)-2-methylpropane-1,3-diol; 1-[3-[4-([methyl[(3-methyloxetan-3-yl)methyl]amino]methyl)phenoxy]azetidin-1-yl]ethan-1-one + H2O => 1-[3-[4-([[3-hydroxy-2-(hydroxymethyl)-2-methylpropyl](methyl)amino]methyl)phenoxy]azetidin-1-yl]ethan-1-one (product: [3-hydroxy-2-(hydroxymethyl)-2-methylpropyl](methyl)amino]methyl)phenoxy]azetidin-1-yl]ethan-1-one); 2-(4-methoxyphenyl)-N-methyl-N-[(3-methyloxetan-3-yl)methyl]ethan-1-amine + H2O => 2-([[2-(4-methoxyphenyl)ethyl](methyl)amino]methyl)-2-methylpropane-1,3-diol; cis-stilbene oxide + H2O -> (1R,2R)-1,2-diphenylethane-1,2-diol; no activity with [5-(4-methoxyphenyl)-1,3,4-oxadiazol-2-yl][3-(4-[[methyl(oxetan-3-yl)amino]methyl]phenoxy)azetidin-1-yl]methanone, [5-(4-methoxyphenyl)-1,3,4-oxadiazol-2-yl][3-(4-[[(3-methyloxetan-3-yl)amino]methyl]phenoxy)azetidin-1-yl]methanone, 2-(4-methoxyphenyl)-N-[(3-methyloxetan-3-yl)methyl]ethan-1-amine, and 2-(4-methoxyphenyl)-N-methyl-N-[(oxetan-3-yl)methyl]ethan-1-amine; [3-(4-[[(oxetan-3-yl)amino]methyl]phenoxy)azetidin-1-yl](5-phenyl-1,3,4-oxadiazol-2-yl)methanone + H2O => [3-(4-[[(1,3-dihydroxypropan-2-yl)amino]methyl]phenoxy)azetidin-1-yl](5-phenyl-1,3,4-oxadiazol-2-yl)methanone; [3-[4-([((3-methyloxetan-3-yl)methyl)amino]methyl)phenoxy]azetidin-1-yl](5-phenyl-1,3,4-oxadiazol-2-yl)methanone + H2O => [3-[4-([[3-hydroxy-2-(hydroxymethyl)-2-methylpropyl]amino]methyl)phenoxy]azetidin-1-yl](5-phenyl-1,3,4-oxadiazol-2-yl)methanone; [3-[4-([methyl[(3-methyloxetan-3-yl)methyl]amino]methyl)phenoxy]azetidin-1-yl](5-phenyl-1,3,4-oxadiazol-2-yl)methanone + H2O => [3-[4-([[3-hydroxy-2-(hydroxymethyl)-2-methylpropyl](methyl)amino]methyl)phenoxy]azetidin-1-yl](5-phenyl-1,3,4-oxadiazol-2-yl)methanone; [5-(4-methoxyphenyl)-1,3,4-oxadiazol-2-yl][3-(4-[[(oxetan-3-yl)amino]methyl]phenoxy)azetidin-1-yl]methanone + H2O => [3-(4-[[(1,3-dihydroxypropan-2-yl)amino]methyl]phenoxy)azetidin-1-yl][5-(4-methoxyphenyl)-1,3,4-oxadiazol-2-yl]methanone; [5-(4-methoxyphenyl)-1,3,4-oxadiazol-2-yl][3-[4-([methyl[(3-methyloxetan-3-yl)methyl]amino]methyl)phenoxy]azetidin-1-yl]methanone + H2O => [3-[4-([[3-hydroxy-2-(hydroxymethyl)-2-methylpropyl](methyl)amino]methyl)phenoxy]azetidin-1-yl][5-(4-methoxyphenyl)-1,3,4-oxadiazol-2-yl]methanone; [5-(4-methoxyphenyl)-1,3,4-oxadiazol-2-yl][3-[4-([[(3-methyloxetan-3-yl)methyl]amino]methyl)phenoxy]azetidin-1-yl]methanone + H2O => [3-[4-([[3-hydroxy-2-(hydroxymethyl)-2-methylpropyl]amino]methyl)phenoxy]azetidin-1-yl][5-(4-methoxyphenyl)-1,3,4-oxadiazol-2-yl]methanone; [5-(4-methoxyphenyl)-1,3,4-oxadiazol-2-yl][3-[4-([[(oxetan-3-yl)methyl]amino]methyl)phenoxy]azetidin-1-yl]methanone + H2O => [3-[4-([[3-hydroxy-2-(hydroxymethyl)propyl]amino]methyl)phenoxy]azetidin-1-yl][5-(4-methoxyphenyl)-1,3,4-oxadiazol-2-yl]methanone
Activators (+): minimally altering the structural elements in the immediate vicinity of the oxetane can greatly modulate the efficiency of hydrolytic ring cleavage. In particular, higher pKa in the vicinity of the oxetane and an increased distance between the oxetane ring and the benzylic nitrogen improve reaction rate, which is further enhanced by the presence of methyl groups near or on the oxetane
Inhibitors (-): valpromide
KM: Michaelis-Menten-type kinetics for native (using liver microsomes) and recombinant enzymes with different substrates; 0.026 mM for [5-(4-methoxyphenyl)-1,3,4-oxadiazol-2-yl][3-[4-([[(3-methyloxetan-3-yl)methyl]amino]methyl)phenoxy]azetidin-1-yl]methanone (pH 7.4, 37°C, liver microsomes); 0.027 mM for [3-[4-([((3-methyloxetan-3-yl)methyl)amino]methyl)phenoxy]azetidin-1-yl](5-phenyl-1,3,4-oxadiazol-2-yl)methanone (pH 7.4, 37°C, liver microsomes); 0.028 mM for [3-[4-([methyl[(3-methyloxetan-3-yl)methyl]amino]methyl)phenoxy]azetidin-1-yl](5-phenyl-1,3,4-oxadiazol-2-yl)methanone (pH 7.4, 37°C, liver microsomes); 0.047 mM for [5-(4-methoxyphenyl)-1,3,4-oxadiazol-2-yl][3-[4-([[(3-methyloxetan-3-yl)methyl]amino]methyl)phenoxy]azetidin-1-yl]methanone (pH 7.4, 37°C, recombinant enzyme); 0.05 mM for [5-(4-methoxyphenyl)-1,3,4-oxadiazol-2-yl][3-[4-([methyl[(3-methyloxetan-3-yl)methyl]amino]methyl)phenoxy]azetidin-1-yl]methanone (pH 7.4, 37°C, recombinant enzyme); 0.051 mM for [5-(4-methoxyphenyl)-1,3,4-oxadiazol-2-yl][3-[4-([methyl[(3-methyloxetan-3-yl)methyl]amino]methyl)phenoxy]azetidin-1-yl]methanone (pH 7.4, 37°C, liver microsomes); 0.067 mM for [3-[4-([((3-methyloxetan-3-yl)methyl)amino]methyl)phenoxy]azetidin-1-yl](5-phenyl-1,3,4-oxadiazol-2-yl)methanone (pH 7.4, 37°C, recombinant enzyme); 0.089 mM for [3-[4-([methyl[(3-methyloxetan-3-yl)methyl]amino]methyl)phenoxy]azetidin-1-yl](5-phenyl-1,3,4-oxadiazol-2-yl)methanone (pH 7.4, 37°C, recombinant enzyme); 0.139 mM for 2-(4-methoxyphenyl)-N-methyl-N-[(3-methyloxetan-3-yl)methyl]ethan-1-amine (pH 7.4, 37°C, liver microsomes); 0.352 mM for 1-(4-methoxyphenyl)-N-methyl-N-[(3-methyloxetan-3-yl)methyl]methanamine (pH 7.4, 37°C, liver microsomes); 0.684 mM for 2-(4-methoxyphenyl)-N-methyl-N-[(3-methyloxetan-3-yl)methyl]ethan-1-amine (pH 7.4, 37°C, recombinant enzyme)
Function: physiological function (in human liver fractions and hepatocytes, oxetane hydrolysis by mEH is the only oxetane ring-opening metabolic route, with no contribution from soluble epoxide hydrolase (sEH, EC 3.3.2.10) or from cytochrome P450-catalyzed oxidation)
Localisation: microsome
Source tissue: hepatocyte; liver
pH optimum: 7.4 (assay at)
Temperature optimum: 37 °C (assay at)
Names used: mEH; Microsomal epoxide hydrolase

Manickam, M.; Pillaiyar, T.; Boggu, P.; Venkateswararao, E.; Jalani, H.B.; Kim, N.D.; Lee, S.K.; Jeon, J.S.; Kim, S.K.; Jung, S.H. Discovery of enantioselectivity of urea inhibitors of soluble epoxide hydrolase (2016), Eur. J. Med. Chem., 117, 113-124 .
Organisms: Oryctolagus cuniculus
Protein: EPHX1 (P04068)
Natural substrates and products: (5Z,8Z,11Z)-14,15-epoxyeicosa-5,8,11-trienoic acid + H2O -> (5Z,8Z,11Z)-14,15-dihydroxyeicosa-5,8,11-trienoic acid; stereoselective hydrolysis of epoxyeicosatrienoic acids (EETs) by sEH
Activators (+): (R)-1-(2,3-dihydro-1H-inden-1-yl)-3-(3-phenylpropyl)urea (10% activation at 0.01 mM); (R)-1-(2-hydroxy-1-phenylethyl)-3-(3-phenylpropyl)urea (7% activation at 0.01 mM); (R)-1-(3-phenylpropyl)-3-(1,2,3,4-tetrahydronaphthalen-1-yl)urea (6% activation at 0.01 mM); (S)-1-(1-phenylpropyl)-3-(3-phenylpropyl)urea (6% activation at 0.01 mM); (S)-1-(2,3-dihydro-1H-inden-1-yl)-3-(3-phenylpropyl)urea (12% activation at 0.01 mM); (S)-1-(3-phenylpropyl)-3-(1,2,3,4-tetrahydronaphthalen-1-yl)urea (6% activation at 0.01 mM); 1-benzyl-3-(3-phenylpropyl)urea (5% activation at 0.01 mM)
Inhibitors (-): (S)-1-(1-phenylethyl)-3-(3-phenylpropyl)urea (15.4% inhibition at 0.01 mM); enantioselective urea inhibitors of soluble epoxide hydrolase (sEH, EC 3.3.2.9) have mostly no inhibitory effect on the microsomal epoxide hydrolase, mEH, some are slightly activating for mEH. No inhibition by 12-[[(tricyclo[3.3.1.13,7]dec-1-ylamino)carbonyl]amino]-dodecanoic acid (AUDA); valpromide (50% inhibition at 0.01 mM)
Function: transition state of epoxide ring opening catalyzed by sEH, and binding mode of urea which mimic the transition state; physiological function (soluble epoxide hydrolase (sEH) hydrolyzes epoxyeicosatrienoic acids (EETs) in the metabolic pathway of arachidonic acid)
Localisation: microsome
Source tissue: liver
pH optimum: 7 (assay at)
Temperature optimum: 30 °C (assay at)
Application: drug development (the enzyme is an important therapeutic target for chronic diseases such as hypertension, diabetes and inflammation)
Names used: mEH

Vaclavikova, R.; Hughes, D.J.; Soucek, P. Microsomal epoxide hydrolase 1 (EPHX1) Gene, structure, function, and role in human disease (2015), Gene, 571, 1-8 .
Organisms: Agrobacterium tumefaciens, Aspergillus niger, Homo sapiens, Mus musculus
Protein: echA (O31243) [Agrobacterium tumefaciens]; EH (Q5EC68) [Aspergillus niger]; EPHX1 (P07099) [Homo sapiens]; Ephx1 (Q9D379) [Mus musculus]
Natural substrates and products: androstene oxide + H2O -> ? [Homo sapiens]; epoxyestratrienol + H2O -> ? [Homo sapiens]; the enzyme converts epoxides to diols and is able to either detoxify or bioactivate a wide range of substrates. The prototypical EPHX1 reaction involves conversion of epoxides to trans-dihydrodiols. EPHX1 more readily converts xenobiotics than endogenous substrates [Homo sapiens]
Substrates and products: 1-methyl-1-phenyloxirane + H2O -> ? [Homo sapiens]; 11,12-epoxyeicosatrienoate + H2O -> 11,12-hydroxyeicosatrienoate [Homo sapiens]; 7,12-dimethylbenz[a]anthracene + 3 H2O -> 7,12-dimethylbenz[a]anthracene-3,4-diol-1,2-epoxide [Mus musculus]; androstene oxide + H2O -> androstene diol [Homo sapiens]; benzene + H2O -> ? [Homo sapiens]; benzo[a]pyrene 7,8-oxide + H2O -> benzo[a]pyrene 7,8-diol [Homo sapiens]; butadiene + H2O -> butadienol [Homo sapiens]; cyclohexene + H2O -> cyclohexadiol [Homo sapiens]; epoxyestratrienol + H2O -> dihydroxyestratrienol [Homo sapiens]; ethylene oxide + H2O -> ethylene glycol [Homo sapiens]; indene 1,2-oxide + H2O -> ? [Homo sapiens]; EPHX1 has a broad substrate specificity. It also metabolizes endocannabinoid 2-arachidonoylglycerol to free arachidonic acid and glycerol [Homo sapiens]; styrene + H2O -> ? [Homo sapiens]; styrene oxide + H2O -> styrene glycol [Homo sapiens]
Activators (+): substituted imidazole, metyrapone, and ethanol activate EPHX1 in vitro [Homo sapiens]
Inhibitors (-): 1,1,1-trichloropropene-2,3-oxide [Agrobacterium tumefaciens, Homo sapiens, Mus musculus]; 2-nonylsulfanyl-propionamide [Agrobacterium tumefaciens, Homo sapiens, Mus musculus]; Cyclohexene oxide [Agrobacterium tumefaciens, Homo sapiens, Mus musculus]; elaidamide [Agrobacterium tumefaciens, Homo sapiens, Mus musculus]
Function: evolution (microsomal epoxide hydrolase (EPHX1) is an evolutionarily highly conserved biotransformation enzyme for converting epoxides to diols. EPHX1 belongs to the family of alpha/beta hydrolases) [Homo sapiens]; malfunction (gene knockout mice models (Ephx1-null, mEH-/-) are fertile and have no phenotypic abnormalities, but a lack of bioactivation of 7,12-dimethylbenz[a]anthracene to the carcinogenic metabolite 3,4-diol-1,2-oxide. Disappearance of benzene-induced hematotoxicity and myelotoxicity in mEH-/- mice compared with the wild type ones) [Mus musculus]; malfunction (mutations and polymorphic variants in the EPHX1 gene are associated with susceptibility to several human diseases including cancer. Mutations in EPHX1 may cause preeclampsia, hypercholanemia, and are suspected to contribute to fetal hydantoin syndrome and diphenylhydantoin toxicity. Japanese epilepsy patients carry an EPHX1 diplotype consisting of at least two His alleles in both rs1051740 and rs2234922. These patients show increased plasma carbamazepine-diol/carbamazepine-epoxide ratios. The rs2292566 single-nucleotide polymorphism (SNP) in EPHX1 may affect the maintenance dosage of the widely used anticoagulant warfarin. A significant association of the low EPHX1 activity diplotype harboring the rs1051740 and rs2234922 SNPs with alcohol dependence supports the role of EPHX1 genotype in the risk of alcoholic liver disease. Two non-synonymous EPHX1 SNPs (rs72549341 and rs148240980) are predicted by in silico models as breast cancer susceptibility modifiers. Low activity EPHX1 alleles harboring the rs1051740 SNP increases the risk of localized, but not advanced, prostate carcinoma. The rs1051740 His allele is significantly underrepresented in males with non-Hodgkin's lymphomas compared to healthy control individuals) [Homo sapiens]; quantitative structure-activity relationship (QSAR) modeling. The enzyme structure is used for predictions of small molecule binding [Aspergillus niger]; the N-terminal part anchors the EPHX1 protein into the membrane, while the C-terminus contains catalytic residues. The catalytic triad activity consists of fast nucleophilic attack of the substrate by the EPHX1-Asp226 residue forming an enzyme-substrate ester intermediate and subsequent hydrolysis of this complex by activated water. Water activation is fuelled by proton abstraction from the EPHX1-His431-Glu404 charge relay system. Tyr374 of human EPHX1 also performs a significant mechanistic role in substrate activation [Homo sapiens]; physiological function (enzyme EPHX1 appears to play an important role in organ-specific human physiology . The enzyme is able to either detoxify or bioactivate a wide range of substrates. An EPHX1 transcription-independent (both cis and trans) regulatory role is suggested for E1-b', a distinct EPHX1 transcript generated from the upstream promoter expressed in a tissue-selective manner in ovaries. Complex EPHX1 gene regulation, overview. EPHX1 more readily converts xenobiotics than endogenous substrates and has mostly a detoxifying function. Microsomal EPHX1 plays a dual role in the biotransformation of xenobiotics. While it detoxifies certain carcinogenic compounds, e.g., butadiene, benzene, styrene etc., it can also activate procarcinogens such as polycyclic aromatic hydrocarbons on the other hand. EPHX1 is also expressed on the sinusoidal plasma membrane where it mediates the sodium-dependent transport of bile acids into hepatocytes. Role of EPHX1 in pathogenesis of neurodegeneration with differential expression in patients with Alzheimer's disease. EPHX1 plays a role in the styrene detoxification pathway with genetic susceptibility to DNA damage in exposed subjects) [Homo sapiens]; physiological function (EPHX1 is an endogenous modulator of drug dependence in mice. EPHX1 contributes to the cerebral metabolism of epoxyeicosatrienoic acids which might interfere with neuronal signal transmission, vasodilation, cardiovascular homeostasis, and inflammation. Role of mEH in bioactivation of certain polycyclic aromatic hydrocarbons, e.g. 7,12-dimethylbenz[a]anthracene) [Mus musculus]
Expression: down-regulated (HNF3 (FOXA1, 602294 and FOXB1, 600288) acts as a co-repressor in HepG2 cells) [Homo sapiens]; CEBPA (116897) interacts with DNA-bound NFY (A subunit, 189903, B subunit, 189904, C subunit, 605344) as an additional regulator of EPHX1 expression. Nuclear receptors HNF4A (600281), CAR (NR1I3, 603881), and RXR (RXRA, 180245 and RXRB, 180246) also bind to the proximal EPHX1 promoter region and regulate its expression in human hepatocytes [Homo sapiens]; up-regulated (GATA4 (OMIM: 600576) is the major activator of EPHX1 expression. EPHX1 expression is induced by phenobarbital, beta-naphthoflavone, benzanthracene, and trans-stilbene oxide in human fetal hepatocytes in vitro) [Homo sapiens]; up-regulated (methyl-2-cyano-3,12-dioxooleana-1,9(11)dien-28-oate is a potent inducer of transcription factor Nrf2 (nuclear factor, erythroid derived 2) and significantly alters the expression of EPHX1 protein in mice indicating a potential role of redox homeostasis in EPHX1 expression) [Mus musculus, Agrobacterium tumefaciens]
Localisation: endoplasmic reticulum [Homo sapiens]; microsome [Homo sapiens]; the topology of EPHX1 on the cell surface greatly varies between different cell types [Homo sapiens]; plasma membrane (sinusoidal plasma membrane) [Homo sapiens]
Source tissue: astrocyte [Homo sapiens]; blood vessel (synovial blood vessels and lining cells) [Homo sapiens]; brain [Homo sapiens, Mus musculus]; brain cancer cell [Homo sapiens]; cerebellum [Homo sapiens]; frontal lobe [Homo sapiens]; hepatocyte [Homo sapiens]; liver [Homo sapiens, Mus musculus]; macrophage (alveolar) [Homo sapiens]; gene expression of EPHX1 in most tissues and anatomical compartments, by microarray, SAGE, and RNASeq, highest EPHX1 transcript and protein levels in liver and skin, high inter-individual variation among humans. Immunohistochemical EPHX1 protein staining [Homo sapiens]; neuron [Homo sapiens]; occipital lobe [Homo sapiens]; ovary [Homo sapiens]; pons [Homo sapiens]; red nucleus [Homo sapiens]; skin [Homo sapiens]; substantia nigra [Homo sapiens]
Variants: H139R (rs2234922, A416>G, naturally occuring mutation, used as marker to predict EPHX1 activity) [Homo sapiens]; Y113H (rs1051740, T337>C, naturally occuring mutation, used as marker to predict EPHX1 activity) [Homo sapiens]
Subunits: structure comparison of homologous EPHX enzymes with domains of cytosolic and microsomal EPHX enzymes, overview. N-terminal and C-terminal catalytic domains and caps are highly conserved. The NC-loop has a variable length from 16 to 57 residues and the cap-loop has a variable length from five to 59 residues [Mus musculus, Aspergillus niger, Agrobacterium tumefaciens]; the N-terminal part anchors the EPHX1 protein into the membrane, while the C-terminus contains catalytic residues [Homo sapiens]
Crystal structure: crystal structure determination [Aspergillus niger]
Cloning: gene EPHX1, located on chromosome 1 (1q42.12) consists of nine exons, and spans about 35 kb, exons 2-9 of EPHX1 encode three transcription variants differing in the 5'-untranslated region, while each translated protein product has 455 amino acids. Human EPHX1 expression in the liver is selectively driven by the proximal E1 promoter, but an alternative promoter region (E1-b promoter) drives expression in other tissues from both adult and fetal sources, e.g. an EPHX1 transcript (E1-b') generated from the upstream promoter is reported to be expressed in a tissue-selective manner with the highest level in human ovary. The E1-b promoter region harbors several functionally important polymorphisms including a double Alu insertion, which may influence interindividual susceptibility to toxicity of xenobiotics [Homo sapiens]
Names used: EPHX [Homo sapiens]; EPHX1 [Homo sapiens]; EPOX [Homo sapiens]; HYL1 [Homo sapiens]; mEH [Homo sapiens]; microsomal EPHX1 [Homo sapiens]; Microsomal epoxide hydrolase [Mus musculus, Aspergillus niger, Agrobacterium tumefaciens]; microsomal epoxide hydrolase 1 [Homo sapiens]

Levy, D. The role of microsomal epoxide hydrolase, Na+-taurocholate cotransporting polypeptide, and organic anion transporting polypeptide in hepatic sodium-dependent bile acid transport (2018), Hepatology, 67, 1184-1185 .
Organisms: Homo sapiens
Protein: EPHX1 (P07099)
Function: malfunction (EPHX1 intron-1 heterozygous polymorphism in the human mEH gene (EPHX1) resulting in a 95% decrease in mEH expression. A patient exhibits a 100fold increase in serum bile acids in the absence of liver damage, suggesting a defect in transport while NTCP mRNA and protein expression levels are normal. EPHX1 intron-1 heterozygous polymorphism are previously described in a high percentage of the Lancaster County Old Order Amish population that present numerous hypercholanemic subjects without liver injury, suggesting the loss of transport capacity. No mutations have been detected in the NTCP gene from this population. The mEH intron-1 polymorphism results in a genetic predisposition for hypercholanemia and further supports the significant role of mEH in mediating hepatic sodium-dependent bile acid transport in concert with other transport mechanisms); metabolism (role of microsomal epoxide hydrolase, Na+-taurocholate cotransporting polypeptide, and organic anion transporting polypeptide in hepatic sodium-dependent bile acid transport); physiological function (microsomal epoxide hydrolase (mEH) plays a significant role in the hepatic transport of conjugated bile acids)
Localisation: microsome
Source tissue: liver
Variants: identification of two heterozygous mutations in gene EPHX1 intron-1, heterozygous polymorphism phenotype, overview. EPHX1 intron-1 heterozygous polymorphism are previously described in a high percentage of the Lancaster County Old Order Amish population that present numerous hypercholanemic subjects without liver injury, suggesting the loss of transport capacity. No mutations have been detected in the NTCP gene from this population
Names used: EPHX1; epoxide hydrolase; mEH; microsomal

Yamanashi, H.; Boeglin, W.E.; Morisseau, C.; Davis, R.W.; Sulikowski, G.A.; Hammock, B.D.; Brash, A.R. Catalytic activities of mammalian epoxide hydrolases with cis and trans fatty acid epoxides relevant to skin barrier function (2018), J. Lipid Res., 59, 684-695 .
Organisms: Homo sapiens
Protein: EPHX1 (P07099)
Substrates and products: the microsomal epoxide hydrolase (EPHX1) is inactive with cis- or trans-allylic epoxides, such as 9R,10R-trans-epoxy-13R-hydroxy-octadeca-11E-enoic acid, 9R,10S-cis-epoxy-13R-hydroxyoctadeca-11E-enoic acid, 12,13-trans-epoxy-octadeca-9E-enoic acid, and 12,13-cis-epoxy-octadeca-9E-enoic acid, in contrast to the soluble epoxide hydrolase, (EPHX2 and EPHX3, EC 3.3.2.10); products: (not stated)
Function: evaluation of different epoxide hydrolase (EH) enzymes in the hydrolysis of skin-relevant fatty acid epoxides and comparison to the products to those of acid-catalyzed hydrolysis
Localisation: microsome
Names used: EPHX1; mEH; microsomal EH; Microsomal epoxide hydrolase

Nabi, S.; Bhat, G.A.; Iqbal, B.; Lone, M.M.; Lone, G.N.; Khan, M.A.; Dar, N.A. Association of activity altering genotypes - Tyr113His and His139Arg in microsomal epoxide hydrolase enzyme with esophageal squamous cell carcinoma (2019), Nutr. Cancer, 71, 806-817 .
Organisms: Homo sapiens
Protein: EPHX1 (P07099)
Natural substrates and products: enzyme mEH in collaboration with cytochrome-P-450 (CYP) converts benzo(a)pyrene to more reactive intermediate, benzo(a)pyrene-7,8-dihydrodiol 8,9-epoxide (benzo(a)pyrene diolepoxide, BPDE) which displays higher mutagenic and carcinogenic potential than its substrate
Function: mEH phenotyping of wild-type and naturally occuring mutants Y113H and H139R
Source tissue: esophageal squamous cell carcinoma cell
Variants: H139R (naturally occuring enzyme mutation, a polymorphism in exon 4, involved in development of esophageal squamous cell carcinoma); significant interaction is seen between mEH exon 3 and exon 4 genotypes and between predicted mEH activity and positive family history of cancer suggesting an association of ESCC risk with mEH polymorphisms which get modified by tobacco smoking and positive family history of cancer; Y113H (naturally occuring enzyme mutation, a polymorphism in exon 3, involved in development of esophageal squamous cell carcinoma (ESCC), exon 3 slow genotype predicts low mEH activity associated with the ESCC risk. Elevated ESCC risk estimates are seen in smokers independent of genotypes but the association is stronger among smokers with exon 3 variant)
Cloning: gene EPHX1, mEH genotyping
Names used: EPHX1; mEH; Microsomal epoxide hydrolase

Sun, P.; Leeson, C.; Zhi, X.; Leng, F.; Pierce, R.H.; Henry, M.S.; Rein, K.S. Characterization of an epoxide hydrolase from the Florida red tide dinoflagellate, Karenia brevis (2016), Phytochemistry, 122, 11-21 .
Organisms: Karenia brevis
Substrates and products: cyano(2-methoxynaphthalen-6-yl)methyl trans-2-(3-propyloxiran-2-yl)acetate + H2O -> ?; cyano-(6-methoxynaphthalen-2-yl)methyl trans-2-pentenylacetate + H2O -> ? (prepared from trans-styrylacetic acid and 7-methoxy-2-naphthaldehyde. Enzyme EH catalyzed hydrolysis of the epoxide substrate produces an intermediate diol which lactonizes to release a fluorescent reporter after hydrolysis of the intermediate cyanohydrin); the enzyme has the potential to catalyze the critical endo-tet cyclization of epoxy alcohols via a endo-tet cyclization, mechanism, overview. Reaction of polyepoxide pre-momensin to momensin, a polyether, or of another polyepoxide to brevetoxin B; okadaic acid + H2O -> ?; trans-4,5-epoxy-hexanol -> 1-(tetrahydrofuran-2-yl)ethanol (exo-tet cyclization reaction); trans-4,5-epoxy-hexanol -> 2-methyltetrahydro-2H-pyran-3-ol (endo-tet cyclization reaction)
Inhibitors (-): beta-dimethylstyrene oxide; cis-beta-methylstyrene oxide; no inhibition by cis-2,3-epoxybutane and 2,3-dimethyl-2,3-epoxybutane; trans-beta-methylstyrene oxide
IC50: 3.05 mM for cis-beta-methylstyrene oxide (pH 7.0, 30°C); 6.99 mM for beta-dimethylstyrene oxide (pH 7.0, 30°C); 14.28 mM for trans-beta-methylstyrene oxide (pH 7.0, 30°C)
Function: evolution (epoxide hydrolases of the alpha,beta-hydrolase type share significant homologies with other hydrolases, including esterases. The two Karenia brevis EHs are similar in that each has two active site Tyrs as well as a Glu located after beta7. Both of the alpha,beta fold type EHs identified in Karenia brevis belong to the mEH class. The lengths of the NC loops of the EHs are 36 and 43 residues, whereas both cap-loops are 14 residues. mEHs are characterized by having long to very long NC-loops (33 or more residues) and short to medium cap-loops. The Karenia brevis NC-loops and cap-loops are considered very long and medium in length, respectively. The length of these domains is believed to govern substrate selectivity of the EH and this combination of long/med NC-loop/cap-loop would suggest selectivity for aromatic epoxides. The EH1 appears to deviate from this generalization as selectivity is observed for aliphatic over aromatic substituted epoxides); two step mechanism of the alpha,beta-hydrolase fold type and endo-tet and exo-tet cyclization mechanisms; physiological function (epoxide hydrolases are the key enzymes in the biosynthesis of polyether ladder compounds such as the brevetoxins which are produced by the dinoflagellate Karenia brevis, which is the principal HAB organism in the Gulf of Mexico also known as the Florida red tide dinoflagellate. Microsomal epoxide hydrolases, mEHs, are involved in the metabolism of xenobiotics)
Localisation: microsome (the N-terminal domains of mEHs are characterized by a microsomal domain which may or may not be preceded by an N-terminal membrane anchor, it is absent in the two Karenia brevis mEHs)
pH optimum: 7 (assay at)
Temperature optimum: 30 °C (assay at)
Cloning: screening of different Karenia brevis transcriptome libraries and enzyme cloning, recombinant expression of His-tagged mEH isozymes in Escherichia coli
Purification: recombinant His-tagged mEH isozymes from Escherichia coli by nickel affinity chromatography and dialysis
Names used: alpha,beta fold epoxide hydrolase; alpha,beta-fold type EH; EH1; EH2; epoxide hydrolase; mEH